Published model mus_musculus: Transport
Organism: an organism that the file does not name
31 reactions.
The model file names no subsystems; reactions are grouped by the subsystem or pathway that their identifiers have in BiGG, VMH, KEGG or MetaCyc, so a group may be only a fragment of its pathway.

reaction | equation | compartment | EC | gene rule | PMID
Glutamate mTransporter | L-Glutamate [cytosol] <=> L-Glutamate_mt [mitochondria] | several | - | - | -
Glutamate-aspartate mAntiporter | L-Glutamate [cytosol] + L-Aspartate_mt [mitochondria] <=> L-Glutamate_mt [mitochondria] + L-Aspartate [cytosol] | several | - | - | -
Glutamine mTransporter | L-Glutamine [cytosol] <=> L-Glutamine_mt [mitochondria] | several | - | - | -
Alanine mTransporter | L-Alanine [cytosol] <=> L-Alanine_mt [mitochondria] | several | - | - | -
Leucine mTransporter | L-Leucine [cytosol] <=> L-Leucine_mt [mitochondria] | several | - | - | -
Isoleucine mTransporter | L-Isoleucine [cytosol] <=> L-Isoleucine_mt [mitochondria] | several | - | - | -
R02198_mt | 2-Oxoglutarate_mt [cytosol] + L-Isoleucine_mt [mitochondria] => L-Glutamate_mt [mitochondria] + 3-Methyl-2-oxopentanoate_mt [mitochondria] | several | - | - | -
Ferrocytochrome-c:oxygen oxidoreductase | Oxygen_mt [cytosol] + 4 Ferrocytochrome c_mt [mitochondria] => 2 H2O_mt [cytosol] + 4 Ferricytochrome c_mt [mitochondria] | several | - | - | -
catalytic | H2O_mt [cytosol] + CO2_mt [cytosol] <=> H+_mt [cytosol] + HCO3-_mt [mitochondria] | several | - | - | -
NADH ETC | NADH_mt [cytosol] + 0.5 Oxygen_mt [cytosol] + 2.5 ADP_mt [mitochondria] + 2.5 Orthophosphate_mt [mitochondria] + H+_mt [cytosol] => 3.5 H2O_mt [cytosol] + 2.5 ATP_mt [mitochondria] + NAD+_mt [mitochondria] | several | - | - | -
C18 fatty acid 1st oxidation | H2O_mt [cytosol] + NAD+_mt [mitochondria] + CoA_mt [mitochondria] + Octadecenoyl-CoA_mt [cytosol] => NADH_mt [cytosol] + Acetyl-CoA_mt [mitochondria] + Palmitoyl-CoA_mt [mitochondria] | several | - | - | -
NADH:ubiquinone oxidoreductase | NAD+_mt [mitochondria] + Ubiquinol_mt [mitochondria] <=> NADH_mt [cytosol] + H+_mt [cytosol] + Ubiquinone_mt [mitochondria] | several | - | - | -
NADH:ubiquinone oxidoreductase | Ubiquinol_mt [mitochondria] <=> 2 H+_mt [cytosol] + Ubiquinone_mt [mitochondria] | several | - | - | -
Pregnenolone:NADP+ 3-oxidoreductase | NADP+_mt [mitochondria] + Pregnenolone_mt [mitochondria] <=> NADPH_mt [mitochondria] + H+_mt [cytosol] + Progesterone_mt [mitochondria] | several | - | - | -
17alpha-Hydroxypregnenolone:NADP+ 3-oxidoreductase | NADP+_mt [mitochondria] + 17alpha-Hydroxypregnenolone_mt [mitochondria] <=> NADPH_mt [mitochondria] + H+_mt [cytosol] + 17alpha-Hydroxyprogesterone_mt [mitochondria] | several | - | - | -
R01719_mt | H2O_mt [cytosol] + ATP_mt [mitochondria] => ADP_mt [mitochondria] + Orthophosphate_mt [mitochondria] | several | - | - | -
ATP mTransporter | ATP [cytosol] + ADP_mt [mitochondria] <=> ATP_mt [mitochondria] + ADP [cytosol] | several | - | - | -
FADH2 ETC | 0.5 Oxygen_mt [cytosol] + 1.5 ADP_mt [mitochondria] + 1.5 Orthophosphate_mt [mitochondria] + FADH2_mt [mitochondria] => 2.5 H2O_mt [cytosol] + 1.5 ATP_mt [mitochondria] + FAD_mt [mitochondria] | several | - | - | -
Choline:(acceptor) 1-oxidoreductase | H2O_mt [cytosol] + FAD_mt [mitochondria] + Betaine aldehyde_mt [mitochondria] => Betaine_mt [mitochondria] + FADH2_mt [mitochondria] | several | - | - | -
rxn01952 | H2O_mt [cytosol] + N-Acetyl-D-mannosamine 6-phosphate_mt [mitochondria] => Orthophosphate_mt [mitochondria] + N-Acetyl-D-mannosamine_mt [mitochondria] | several | - | - | -
2-Propyn-1-al:NAD+ oxidoreductase | H2O_mt [cytosol] + NAD+_mt [mitochondria] + 2-Propyn-1-al_mt [mitochondria] => NADH_mt [cytosol] + H+_mt [cytosol] + Propynoate_mt [mitochondria] | several | - | - | -
3alpha,7alpha-Dihydroxy-5beta-cholestan-26-al:NAD+ oxidoreductase | H2O_mt [cytosol] + NAD+_mt [mitochondria] + 3alpha,7alpha-Dihydroxy-5beta-cholestan-26-al_mt [mitochondria] => NADH_mt [cytosol] + H+_mt [cytosol] + 3alpha,7alpha-Dihydroxy-5beta-cholestanate_mt [mitochondria] | several | - | - | -
Ferredoxin:NAD oxidoreductase | NAD+_mt [mitochondria] + Reduced ferredoxin_mt [mitochondria] => NADH_mt [cytosol] + H+_mt [cytosol] + Oxidized ferredoxin_mt [mitochondria] | several | - | - | -
Citrate oxaloacetate-lyase ((pro-3S)-CH2COO- -->acetate) | Citrate_mt [cytosol] => Acetate_mt [mitochondria] + Oxaloacetate_mt [mitochondria] | several | - | - | -
Succinyl-CoA:glycine C-succinyl-transferase(decarboxylating) | Glycine_mt [cytosol] + Succinyl-CoA_mt [mitochondria] => CoA_mt [mitochondria] + 2-Amino-3-oxoadipate_mt [mitochondria] | several | - | - | -
Succinyl-CoA:glycine C-succinyl-transferase(decarboxylating) | 2-Amino-3-oxoadipate_mt [mitochondria] => CO2_mt [cytosol] + 5-Aminolevulinate_mt [mitochondria] | several | - | - | -
citrate hydro-lyase | Citrate_mt [cytosol] <=> Isocitrate_mt [mitochondria] | several | - | - | -
3beta-Hydroxyandrost-5-en-17-one:NADP+ 3-oxidoreductase | NADP+_mt [mitochondria] + 3beta-Hydroxyandrost-5-en-17-one_mt [mitochondria] => NADPH_mt [mitochondria] + H+_mt [cytosol] + Androst-4-ene-3,17-dione_mt [mitochondria] | several | - | - | -
Testosterone delta5-delat4-isomerase; | NADP+_mt [mitochondria] + Androst-5-ene-3beta,17beta-diol_mt [mitochondria] => NADPH_mt [mitochondria] + H+_mt [cytosol] + Testosterone_mt [mitochondria] | several | - | - | -
21-Hydroxypregnenolone:NADP+ 3-oxidoreductase | NADP+_mt [mitochondria] + 21-Hydroxypregnenolone_mt [mitochondria] => NADPH_mt [mitochondria] + H+_mt [cytosol] + 11-Deoxycorticosterone_mt [mitochondria] | several | - | - | -
16alpha-Hydroxyandrost-4-ene-3,17-dione delta5-delat4-isomerase; | NADP+_mt [mitochondria] + 16alpha-Hydroxydehydroepiandrosterone_mt [mitochondria] => NADPH_mt [mitochondria] + H+_mt [cytosol] + 16alpha-Hydroxyandrost-4-ene-3,17-dione_mt [mitochondria] | several | - | - | -